MNXR178051: aryl hydrocarbon hydroxylase

Reaction: Alcohols (MNXM491162) + Oxidized-Flavoproteins (MNXM729102) + H2O (WATER) = RH (MNXM681118) + Reduced-Flavoproteins (MNXM728243) + O2 (MNXM735438)
Not balanced or not checked.
Compounds:
- Alcohols (MNXM491162; seedM:cpd22318), HO*, charge 0, SMILES [*]O[H]
- Oxidized-Flavoproteins (MNXM729102; seedM:cpd27744), C12H9N4O2*, charge 0, SMILES [*]N1C2=CC(C)=C(C)C=C2N=C2C(=O)NC(=O)N=C21
- H2O (WATER; mnx:WATER), H2O, charge 0, SMILES [H]O[H]
- RH (MNXM681118; seedM:cpd28035), *, charge 0, SMILES [*]
- Reduced-Flavoproteins (MNXM728243; seedM:cpd28070), C12H11N4O2*, charge 0, SMILES [*]N1C2=CC(C)=C(C)C=C2NC2C(=O)NC(=O)N=C21
- O2 (MNXM735438; chebi:15379), O2, charge 0, SMILES O=O
EC numbers: 1.14.14.1 (unspecific monooxygenase)

The same reaction in each source database:
- ModelSEED rxn27421 (aryl hydrocarbon hydroxylase; UNSPECIFIC-MONOOXYGENASE-RXN.c; aryl-4-monooxygenase; flavoprotein monooxygenase; flavoprotein-linked monooxygenase; microsomal P-450; microsomal monooxygenase; substrate,reduced-flavoprotein:oxygen oxidoreductase (RH-hydroxylating or -epoxidizing); unspecific monooxygenase; xenobiotic monooxygenase): O2 + RH + Reduced-Flavoproteins = H2O + H+ + Alcohols + Oxidized-Flavoproteins
- ModelSEED rxn27422 (aryl hydrocarbon hydroxylase; UNSPECIFIC-MONOOXYGENASE-RXN.r; aryl-4-monooxygenase; flavoprotein monooxygenase; flavoprotein-linked monooxygenase; microsomal P-450; microsomal monooxygenase; substrate,reduced-flavoprotein:oxygen oxidoreductase (RH-hydroxylating or -epoxidizing); unspecific monooxygenase; xenobiotic monooxygenase): O2 + RH + Reduced-Flavoproteins = H2O + H+ + Alcohols + Oxidized-Flavoproteins
